# HIPK4 (homeodomain interacting protein kinase 4)

Organism: Homo sapiens
Source: iPTMnet

Substrates (phosphorylation sites) (1):
- TP53 (tumor protein p53): S9 (UniProt); PMID 18022393
